GULP1-mediated alleviation of DCM via activation of the IKIP/NFKB Pathway
GULP1 protects against diabetic cardiomyopathy through IKIP/NF-κB-dependent improvement of mitochondrial function. Meng-Yuan Jiang, et al. Cardiovasc Diabetol. 2026;25(NA). PMC13235008, F7

Schematic illustration of GULP1-mediated alleviation of DCM via activation of the IKIP/NF-κB Pathway. In the healthy heart, GULP1 binds to IKIP, limiting the interaction between IKIP and IKKβ, thereby facilitating IKKβ-dependent activation of NF-κB and promoting OPA1 expression. This maintains mitochondrial morphology, preserves MRCS, supports oxidative phosphorylation and FAO, and limits oxidative stress and apoptosis. In DCM, cardiomyocyte GULP1 expression of GULP1 is reduced, weakening its interaction with IKIP and favoring IKIP-IKKβ binding. This inhibits IKKβ-mediated activation (phosphorylation) of NF-κB-dependent Opa1 transcription, disrupts mitochondrial morphology, downregulates mitochondrial complexes, impairs oxidative phosphorylation and fatty acid β-oxidation, and enhances oxidative stress, apoptosis, and myocardial lipid accumulation. Restoration of GULP1–IKIP–NF-κB–OPA1 signaling improves mitochondrial structure and function, promotes FAO, reduces lipid overload, and ultimately improves cardiac function and prevents DCM progression. GULP1: PTB-domain engulfment adapter protein 1, IKIP: Inhibitor of nuclear factor kappa-B kinase-interacting, DCM: diabetic cardiomyopathy, MRCS: mitochondrial respiratory chain complexes, FAO: fatty acid β-oxidation
